Pathway figure: Organismal Injury and Abnormalities, Cardiovascular Disease, Nutritional Disease Ingenuity Pathway Analysis (IPA) Network
Paper: Symptom Science: Omics Supports Common Biological Underpinnings Across Symptoms. Maura K. McCall, et al. Biol Res Nurs. 2018 Mar;20(2):183-191. PMC5942524, F2
Possible Homo sapiens genes, matched automatically to the figure's text: PTGS2, BDNF, NTRK2, SLC6A3, MAP2, MAP2K1, DRD2, CNR1, DRD4, BCR, LTA, ABCB1, OPRM1

Caption: Organismal Injury and Abnormalities, Cardiovascular Disease, Nutritional Disease Ingenuity Pathway Analysis (IPA) Network. Genes colored gray are among the 27 genes we are exploring in this review; those colored blue have potential for future research. Bright blue relationships are drawn to or from the review genes to highlight relationships. (Readers viewing the paper version of this article are referred to the online version to view the figure in color.) Reviewed genes included in this network are ABCB1 = ATP-binding cassette subfamily B member 1 gene; BDNF = brain-derived neurotrophic factor gene; CNR1 = cannabinoid receptor 1 gene; CXCL8 = C-X-C motif chemokine ligand 8 gene; DRD2 = dopamine receptor 2 gene; DRD4 = dopamine receptor 4 gene; LTA = lymphotoxin alpha gene; NTRK2 = neurotrophic receptor tyrosine kinase 2 gene; OPRM1 = opioid receptor mu 1 gene; PTGS2 = prostaglandin-endoperoxide synthase 2 gene; SLC6A3 = solute carrier family 6 member 3 gene. Figures produced from IPA are available under an open-access CC-BY license for purposes of publication.
